piribedil
Type: synthetic organic

Targets:
1. 5-HT1A receptor [HTR1A] (agonist, partial agonist; pKi 6.4; human; PMID 12388666)
2. 5-HT2B receptor [HTR2B] (antagonist; pKi 5.9; human; PMID 12388666)
3. α1A-adrenoceptor [ADRA1A] (antagonist; pKi 6.1; human; PMID 12388666)
4. α2A-adrenoceptor [ADRA2A] (antagonist; pKi 7.1; human; PMID 12388666)
5. α2C-adrenoceptor [ADRA2C] (antagonist; pKi 7.2; human; PMID 12388666)
6. D2 receptor [DRD2] (agonist, partial agonist; pKi 6.8-6.9; human; PMID 12388666)
7. D3 receptor [DRD3] (agonist, partial agonist; pKi 6.6; human; PMID 12388666)
8. D4 receptor [DRD4] (antagonist; pKi 6.5; human; PMID 12388666)